Absence of Glutathione S-Transferase Theta 1 Gene Is Significantly Associated With Breast Cancer Susceptibility in Pakistani Population and Poor Overall Survival in Breast Cancer Patients: A Case-Control and Case Series Analysis
Absence of Glutathione S-Transferase Theta 1 Gene Is Significantly Associated With Breast Cancer Susceptibility in Pakistani Population and Poor Overall Survival in Breast Cancer Patients: A Case-Control and Case Series Analysis. Sadia Ajaz, et al. Front Oncol. 2021;11:678705. PMC8685396, F5

Xeno- and endo-biotic carcinogen metabolism through two pathway systems (phase I and phase II) is shown. Deletion of GSTT1 leads to toxicity and carcinogenesis (TCDD, 2,3,7,8-Tetrachlorodibenzodioxin; BaP, Benzo[a]pyrene; BPDE, Benzo(a)pyrene diolepoxide; ROS, Reactive Oxygen Species).
